Reaction: H2O + Tyr-Ser-Ser-Ala-Ala-Ala-Ala <-> Tyrosine + Ser-Ser-Ala-Ala-Ala-Ala (SABIO-RK)

Ashbya gossypii: Xaa-Pro aminopeptidase (EC 3.4.11.9), AGOS_ACL028W (Q75CD7). Source: Structure of the human aminopeptidase XPNPEP3 and comparison of its in vitro activity with Icp55 orthologs: Insights into diverse cellular processes (PMID 28476889).
  - H2O + Tyr-Ser-Ser-Ala-Ala-Ala-Ala => Tyrosine + Ser-Ser-Ala-Ala-Ala-Ala; cofactor Mn2+; rate law Michaelis-Menten; recombinant; 55 °C; concentration(Mn2+) 0.001 M, kcat 1.51 ± 0.07 s^-1, concentration(Tyr-Ser-Ser-Ala-Ala-Ala-Ala) 0.002 to 0.005 M, Km(Tyr-Ser-Ser-Ala-Ala-Ala-Ala) 0.00028 ± 3e-05 M
Gibberella zeae: Xaa-Pro aminopeptidase (EC 3.4.11.9), FGRAMPH1_01T27409 (I1RY72). Source: Structure of the human aminopeptidase XPNPEP3 and comparison of its in vitro activity with Icp55 orthologs: Insights into diverse cellular processes (PMID 28476889).
  - H2O + Tyr-Ser-Ser-Ala-Ala-Ala-Ala => Tyrosine + Ser-Ser-Ala-Ala-Ala-Ala; cofactor Mn2+; rate law Michaelis-Menten; recombinant; 55 °C; concentration(Tyr-Ser-Ser-Ala-Ala-Ala-Ala) 0.002 to 0.005 M, kcat 1.48 ± 0.04 s^-1, concentration(Mn2+) 0.001 M, Km(Tyr-Ser-Ser-Ala-Ala-Ala-Ala) 0.00016 ± 2e-05 M
Homo sapiens: Xaa-Pro aminopeptidase (EC 3.4.11.9), XPNPEP3 (Q9NQH7). Source: Structure of the human aminopeptidase XPNPEP3 and comparison of its in vitro activity with Icp55 orthologs: Insights into diverse cellular processes (PMID 28476889).
  - H2O + Tyr-Ser-Ser-Ala-Ala-Ala-Ala => Tyrosine + Ser-Ser-Ala-Ala-Ala-Ala; cofactor Mn2+; rate law Michaelis-Menten; recombinant; 55 °C; kcat 17.12 ± 0.6 s^-1, concentration(Tyr-Ser-Ser-Ala-Ala-Ala-Ala) 0.002 to 0.005 M, Km(Tyr-Ser-Ser-Ala-Ala-Ala-Ala) 0.00374 ± 0.00026 M, concentration(Mn2+) 0.001 M